MNXR194889: reaction in the MetaNetX namespace

Reaction: O-Phosphocholine-Rab1b-GppNHp (MNXM1137246) + ATP (MNXM3) = O(4)-(5''-Adenylyl)-O-Phosphocholine-Rab1b-GppNHp (MNXM1137258) + diphosphate (MNXM11)
Not balanced or not checked.
EC numbers: 2.7.7.n1 (Transferred entry: 2.7.7.108)

The same reaction in each source database:
- SABIO-RK 15447: ATP + O-Phosphocholine-Rab1b-GppNHp = Diphosphate + O(4)-(5''-Adenylyl)-O-Phosphocholine-Rab1b-GppNHp
